 Putative ATP : scyllo-inosamine phosphotransferase (stsE)

Organism: not recorded
EC: 2.7.1.65 

Reactions catalysed:
scyllo-Inosamine + Adenosine triphosphate <=> Adenosine diphosphate + scyllo-Inosamine 4-phosphate